MNXR146322: ribonucleoside-diphosphate reductase

Reaction: GDP + a reduced thioredoxin = dGDP + an oxidized thioredoxin + H2O
Mass and charge balanced.
Compounds:
- GDP (MNXM1103285; chebi:58189), C10H12N5O11P2, charge -3, SMILES NC1=NC2=C(N=CN2[C@@H]2O[C@H](COP(=O)([O-])OP(=O)([O-])[O-])[C@@H](O)[C@H]2O)C(=O)N1
- a reduced thioredoxin (MNXM741335; metacycM:Red-Thioredoxin), C10H14N4O4S2*4, charge 0, SMILES [*]NC(CS)C(=O)NC([*])C(=O)NC([*])C(=O)NC(CS)C([*])=O
- dGDP (MNXM436; chebi:58595), C10H12N5O10P2, charge -3, SMILES NC1=NC2=C(N=CN2[C@H]2C[C@H](O)[C@@H](COP(=O)([O-])OP(=O)([O-])[O-])O2)C(=O)N1
- an oxidized thioredoxin (MNXM729078; metacycM:Ox-Thioredoxin), C10H12N4O4S2*4, charge 0, SMILES [*]NC1CSSCC(C([*])=O)NC(=O)C([*])NC(=O)C([*])NC1=O
- H2O (WATER; mnx:WATER), H2O, charge 0, SMILES [H]O[H]
EC numbers: 1.17.4.1 (ribonucleoside-diphosphate reductase)

The same reaction in each source database:
- MetaCyc GDPREDUCT-RXN: dGDP + an oxidized thioredoxin + H2O <= GDP + a reduced thioredoxin
